Organism: Homo sapiens
Source: CORUM
Cell line: HeLa cells
Purification: affinity chromatography technology
Reference: PMID 12426392

Subunits (2):
- XPO5 (exportin 5): Exportin-5
- RAN (RAN, member RAS oncogene family): GTP-binding nuclear protein Ran

Complex: RAN-XPO5 complex
The RAN-XPO5 complex exports eEF1A via tRNA from nuclei and synergizes with other transport pathways to confine translation to the cytoplasm.
Synonyms: RanGTP-Exp5 complex
Functions: nucleus; cytoplasm; RNA export from nucleus; protein export from nucleus
